Pathway: 7,8-dihydroneopterin triphosphate biosynthesis
Organism: Syntrophotalea carbinolica (strain DSM 2380 / NBRC 103641 / GraBd1) (Pelobacter carbinolicus)

Class: Cofactor biosynthesis

Sub-pathway: 7,8-dihydroneopterin triphosphate from GTP
Step 1 of 1: GTP cyclohydrolase FolE2, gene folE2 (Pcar_2981), UniProt Q3A091, EC 3.5.4.16
  GTP + H2O = 7,8-dihydroneopterin 3'-triphosphate + formate + H(+) [RHEA:17473]
  Function: Converts GTP to 7,8-dihydroneopterin triphosphate.
  Evidence for the pathway: by sequence model
